Candidate Homo sapiens genes, from OCR of the figure and alias matching: HDAC3, HMGCR, FGF21

Caption: Mechanistic pathways through which SCFAs regulate the gut–liver–kidney axis under dysbiotic conditions. Gut dysbiosis reduces the abundance of SCFA-producing bacteria from the Firmicutes and Bacteroidetes phyla, leading to decreased levels of SCFAs, including acetate, propionate, and butyrate. This reduction compromises intestinal barrier integrity by downregulating tight junction proteins. In the gut mucosa, SCFA deficiency impairs regulatory T cell (Treg) differentiation, promotes Th17-mediated proinflammatory responses, and facilitates immune complex formation, thereby contributing to renal inflammation. In the kidney, diminished butyrate availability reduces GPR43 activation, downregulates Klotho and PGC-1α expression, and exacerbates inflammation and fibrosis. In the liver, insufficient SCFAs fail to adequately activate FXR and peroxisome proliferator–activated receptor gamma, resulting in increased HMG-CoA reductase (HMGCR) activity, hepatic steatosis, and inflammation. The suppression of butyrate-induced AMPK signaling also enhances SREBP-1c–mediated lipogenesis and reduces FGF21 expression via inadequate histone deacetylase 3 inhibition. Collectively, these alterations drive the progressive deterioration of gut–liver–kidney axis homeostasis
Paper: Targeting gut–liver–kidney axis: microbiota-derived metabolites and therapeutic implications. Yufei Zhang, et al. Cell Commun Signal. 2026;24(NA). PMC12895596, F2
Pathway figure: Mechanistic pathways through which SCFAs regulate the gut–liver–kidney axis under dysbiotic conditions
